Reaction: Delta Guanidinovaleric acid + H2O = urea + 5-aminopentanoate
Not balanced or not checked.
Compounds:
- Delta Guanidinovaleric acid (MNXM1093081; biggM:gudptn)
- H2O (WATER; mnx:WATER), H2O, charge 0, SMILES [H]O[H]
- urea (MNXM117; chebi:16199), CH4N2O, charge 0, SMILES [H]N([H])C(=O)N([H])[H]
- 5-aminopentanoate (MNXM792; chebi:356010), C5H11NO2, charge 0, SMILES [NH3+]CCCCC(=O)[O-]

The same reaction in each source database:
- BiGG: Urea CH4N2O + 5-Aminopentanoate = H2O H2O + Delta Guanidinovaleric acid

Names: Guanidinovalerate amidinohydrolase

Source identifiers: BiGG GPTNH
MetaNetX MNXR157910
